benzoate biosynthesis II (CoA-independent, non-β-oxidative)

Organisms with evidence: Arabidopsis thaliana, Antirrhinum majus, Petunia x hybrida
Source: PlantCyc 17.0

Identifier: PWY-6444
Pathway class: Benzoate Biosynthesis
Linked pathways: L-phenylalanine -> L-phenylalanine biosynthesis II
Expected taxonomic range: Embryophyta
References: PMID 11882941, 15286288, 19292760, 19297586, 16600669, 11219576, 12502351

Summary:
General Background Benzoic acid, derived from phenylalanine, is a precuror to several important benzenoid compounds, including floral scent constituents, such as phenylethylbenzoate, benzylbenzoate methylbenzoate [PMID 15286288, 12884048, 12226525, 12361714]; the defense signaling compounds salicylic acid (SA) and its derivatives [PMID 19400653, 19820324], and a number of pharmacologically active compounds, such as taxol [PMID 11095755] (rev in [PMID 16600669]). An important step in the creation of benzoic acid is the cleavage of two carbon atoms from the 3-carbon side-chain present on trans-cinnamic acid. At least three different chain-shortening routes have been proposed in plants [PMID 15286288] and there is evidence that a subset of the different pathways may operate in individual species, and may differentially contribute to benzoic acid biosynthesis within each species. For example, Petunia x hybrida has at least two pathways present (this pathway and benzoate biosynthesis I (CoA-dependent, β-oxidative)), whereas cucumber (Cucumis sativus) and Nicotiana attenuata seem to lack this variant [PMID 11219576] and Hypericum androsaemum relies on a third pathway (benzoate biosynthesis III (CoA-dependent, non-β-oxidative)) that incorporates elements of the other two variants. A greater understanding of the metabolic pathways involved in benzoic acid biosynthesis may contribute to genetic engineering efforts aimed at altering floral scents, modifying SA-based defense responses, and increasing the production of pharmaceutically important compounds [PMID 17234289, 17511599]. Although benzoate biosynthesis has been primarily studied in plants, there is evidence that Streptomyces maritimus bacteria make benzoyl-CoA using the early steps in the benzoate biosynthesis I (CoA-dependent, β-oxidative) pathway [PMID 12502351]. About This Pathway In this pathway, the chain shortening is accomplished through the removal of an acetate in the third reaction giving rise to benzaldehyde. Although this compound does not function as an intermediate in the benzoate biosynthesis I (CoA-dependent, β-oxidative) pathway, the characterization of benzaldehyde dehydrogenases in snapdragon and Arabidopsis indicate that benzoic acid can be generated from this precursor in a subset of plant species [PMID 19292760, 19297586]. PAL, the enzyme catalyzing the first step in this reaction is subject to regulation in many plant species and thus controls the flux through many secondary metabolic biosynthetic pathways. More specific regulation may be achieved in this pathway through fine-tuned expression of downstream enzymes. For example, transcript levels of the snapdragon benzaldehyde dehydrogenase are highest in the parts of the flower that produce scent (the upper and lower petal lobes) and they also show developmental and diurnal changes that are correlated with the production of methylbenzoate and benzoic acid respectively [PMID 19292760]. On the other hand benzaldehyde dehydrogenase / aldehyde oxidase transcripts seem to be expressed predominantly in developing seeds in Arabdopsis [PMID 19297586]. Despite years of study, little is known about the subcellular localization of various components of the benzoic acid biosynthesis pathways. The finding that the snapdragon benzaldehyde dehydrogenase localizes to the mitochondria [PMID 19292760] while the Arabidopsis benzaldehyde dehydrogenase / aldehyde oxidase lacks any discernable targeting signal and thus likely resides in the cytosol [PMID 19297586] may further complicate efforts to study the compartmentalization of this pathway.

Reaction steps:
1. L-phenylalanine => trans-cinnamate + ammonium (EC 4.3.1.25, 4.3.1.24; PHENYLALANINE-AMMONIA-LYASE-RXN)
   enzyme: phenylalanine ammonia lyase [Arabidopsis thaliana], encoded by PAL1 (AT2G37040); evidence: PMID 7888622
2. trans-cinnamate + H2O => benzaldehyde + acetate (EC 4.1.2; RXN-24254)
   no enzyme is linked to this step in the database
3. benzaldehyde + H2O + NAD+ <=> benzoate + NADH + 2 H+ (EC 1.2.1.28; BENZALDEHYDE-DEHYDROGENASE-NAD+-RXN)
   enzyme: benzaldehyde dehydrogenase [Antirrhinum majus], encoded by G-11841; inhibited by benzaldehyde; evidence: PMID 19292760. Note: BALDH is an aldehyde dehydrogenase that plays an important role in the production of benzoic acid and downstream volatile benzenoids in Antirrhinum majus. Its activity can be detected in crude protein extracts (10.52 +/- 1.2 pkat mg^-1) derived from petal lobes. Transcript levels for this enzyme vary both developmentally and diurnally in a manner consistent with the benzoate and volatile benzenoid production pattern. BALDH was able to accept a large number of substrates in vitro including several saturated aliphatic aldehydes, such as acetaldehyde and seven aromatic aldehydes. Within the latter class, the enzyme was most active with benzaldehyde, though also showed reduced activity with phenylacetaldehyde (62%) and trans-cinnamaldehyde (47%). Despite its promiscuity, the apparent Kcat/Km for the enzyme with benzaldehyde (224 +/- 10 mM^-1 s^-1) is roughly five times higher than with phenylacetaldehyde (47 +/- 9 mM^-1 s^-1) suggesting that the former is the preferred aromatic aldehyde substrate in vitro. Over-expression of BALDH in Petunia x hybrida led to increased production of free benzoate and downstream volatile benzenoid compounds confirming the activity of this enzyme in vivo. Despite its high level of activity with acetaldehyde in vitro (apparent Kcat/Km 1081+/- 160 = mM^-1 s^-1), it is unclear whether this enzyme acts on this substrate in vivo. Acetaldehyde is required for pollen germination, but there is no evidence for BALDH transcript expression in pollen either before or a day after pollen germination. However, this does not rule out the possibility that BALDH is involved in acetate formation in floral tissues where it is expressed. Localization studies performed in Arabidopsis and snapdragon indicate that BALDH is a mitochondrial enzyme. Gel filtration chromatography of the enzyme suggest that it is likely to exist as a tetramer.
   enzyme: benzaldehyde dehydrogenase [Arabidopsis thaliana], encoded by AAO4 (AT1G04580); evidence: PMID 19297586. Note: A protein was purified by serial chromatography from seeds and leaves of Arabidopsis thaliana. The protein was shown to have benzaldehyde oxidase activity. This enzyme was recombinantly expressed in E.coli and increased 3 folds the levels of BO activity in the crude bacterial extracts.

Genes (3): PAL1, G-11841, AAO4
